Carbon disulfide
KEGG compound C19033

## Properties
  Formula: CS2
  Exact mass: 75.9441
  Mol weight: 76.15

## Reactions
  Carbon disulfide + H2O <=> Carbonyl sulfide + Hydrogen sulfide (R10534, EC 3.13.1.5)
  Carbon disulfide + 2 H2O <=> CO2 + 2 Hydrogen sulfide (R10538, EC 3.13.1.5)

## Classification
  Pesticides > Obsolete pesticides > Others > Fumigants

## Cross-references
  CAS: 75-15-0
  PubChem: 124489705
